# Anatabine
KEGG compound C10126
Also called: (-)-Anatabine

Properties:
Formula: C10H12N2
Exact mass: 160.1000
Mol weight: 160.22

Reactions:
Nicotinate + 3,6-Dihydropyridine <=> Anatabine + CO2 (R06779)

Pathways:
Tropane, piperidine and pyridine alkaloid biosynthesis (map00960)
Biosynthesis of alkaloids derived from ornithine, lysine and nicotinic acid (map01064)
Biosynthesis of secondary metabolites (map01110)

Classification:
Phytochemical compounds > Alkaloids > Alkaloids derived from nicotinic acid > Pyridine alkaloids
Secondary metabolites in pathway maps [br08011.html] > Biosynthetic pathways and modules of secondary metabolites

Cross-references:
CAS: 581-49-7
PubChem: 12312
ChEBI: 2705
KNApSAcK: C00002017
J-GLOBAL: J58.211E
